hsa-miR-15b-3p
Homo sapiens, miRTarBase

Content: experimentally tested microRNA to target interactions; genes are those of the organism named

Repressed targets with strong evidence (11):
- CDKN1A (cyclin dependent kinase inhibitor 1A): Luciferase reporter assay, Western blotting, qRT-PCR; PMID 31831098
- CCND3 (cyclin D3): Western blot; PMID 26191187
- IRAK2 (interleukin 1 receptor associated kinase 2): Immunofluorescence, Immunohistochemistry (IHC), Luciferase reporter assay, qRT-PCR, Western blotting; PMID 32706167
- SIRT4 (sirtuin 4): Immunofluorescence, Luciferase reporter assay, qRT-PCR; PMID 26959556
- IGF1R (insulin like growth factor 1 receptor): Luciferase reporter assay, Western blot (site UGUUCCUUUUUUCAAUAUGCAA, UGUUCCUUUUUUCUACCAGGAA); PMID 27896672
- CCND1 (cyclin D1): Luciferase reporter assay, Western blotting, Microarray, Immunoprecipitaion (IP), qRT-PCR, Flow cytometry; PMID 33519190
- RECK (reversion inducing cysteine rich protein with kazal motifs): Western blot (site aaucuuuaaaccaauugcugcua); PMID 27530410
- KLF2 (KLF transcription factor 2): qRT-PCR, Western blotting (site UACFAUUUGACAAUCUGAUUCAU); PMID 34224334
- LINGO1 (leucine rich repeat and Ig domain containing 1): Luciferase reporter assay, Western blotting, RNA-seq, Immunofluorescence, qRT-PCR; PMID 34187584
- FOXO1 (forkhead box O1): Luciferase reporter assay, Western blotting, Microarray, Immunoprecipitaion (IP), qRT-PCR, Flow cytometry; PMID 33519190
- TRIM31 (tripartite motif containing 31): Immunohistochemistry, Luciferase reporter assay, qRT-PCR, Western blot; PMID 26202983

Weak evidence from CLASH, PMID 23622248 (2):
- PTPRF (protein tyrosine phosphatase receptor type F)
- RND2 (Rho family GTPase 2)

Weak evidence from HITS-CLIP, PMID 19536157 (7):
QTMAN, THRB, TOR1A, C5orf22, TM9SF2, MCMBP, ZBTB37

Weak evidence from HITS-CLIP, PMID 23313552 (5):
- MINK1 (misshapen like kinase 1)
- CBFA2T3 (CBFA2/RUNX1 partner transcriptional co-repressor 3)
- RETREG2 (reticulophagy regulator family member 2)
- TMED4 (transmembrane p24 trafficking protein 4)
- MYH9 (myosin heavy chain 9)

Weak evidence from HITS-CLIP, PMID 23824327 (9):
- ARHGAP18 (Rho GTPase activating protein 18)
- DCTN6 (dynactin subunit 6)
- ABCC12 (ATP binding cassette subfamily C member 12)
- IFI44L (interferon induced protein 44 like)
- BACH2 (BACH transcriptional regulator 2)
- RLIG1 (RNA 5'-phosphate and 3'-OH ligase 1)
- SLC30A6 (solute carrier family 30 member 6)
- MRPS35 (mitochondrial ribosomal protein S35)
- TMEM50A (transmembrane protein 50A)

Weak evidence from HITS-CLIP, PMID 24906430 (2):
- MUC15 (mucin 15, cell surface associated)
- MATCAP1 (microtubule associated tyrosine carboxypeptidase 1)

Weak evidence from HITS-CLIP, PMID 27418678 (1):
CACNA1B

Weak evidence from PAR-CLIP, PMID 21572407 (9):
- SOBP (sine oculis binding protein homolog)
- PTBP3 (polypyrimidine tract binding protein 3)
- PMAIP1 (phorbol-12-myristate-13-acetate-induced protein 1)
- WEE1 (WEE1 G2 checkpoint kinase)
- PISD (phosphatidylserine decarboxylase)
- GLRX5 (glutaredoxin 5)
- FASN (fatty acid synthase)
- CSRNP3 (cysteine and serine rich nuclear protein 3)
- ANKRD27 (ankyrin repeat domain 27)

Weak evidence from PAR-CLIP, PMID 22012620 (1):
ABCD2

Weak evidence from PAR-CLIP, PMID 22100165 (5):
GLO1 PCCA TOX4 ABHD15 ST6GAL2

Weak evidence from PAR-CLIP, PMID 23446348 (4):
PLEKHA3, XIAP, ZNF202, ZNF708

Weak evidence from PAR-CLIP, PMID 23592263 (10):
- IL20RB (interleukin 20 receptor subunit beta)
- ELL2 (elongation factor for RNA polymerase II 2)
- ZNF28 (zinc finger protein 28)
- MXRA7 (matrix remodeling associated 7)
- PRICKLE4 (prickle planar cell polarity protein 4)
- STX11 (syntaxin 11)
- ZC3H12B (zinc finger CCCH-type containing 12B)
- TBC1D13 (TBC1 domain family member 13)
- PLAGL2 (PLAG1 like zinc finger 2)
- DNAJB4 (DnaJ heat shock protein family (Hsp40) member B4)

Weak evidence from PAR-CLIP, PMID 24398324 (2):
ITPRID2, NEURL1B

Weak evidence from PAR-CLIP, PMID 26701625 (2):
- CNTLN (centlein)
- NLGN2 (neuroligin 2)

Weak evidence from PAR-CLIP, PMID 27292025 (2):
- GON7 (GON7 subunit of KEOPS complex)
- TAF8 (TATA-box binding protein associated factor 8)

Weak evidence from qRT-PCR, PMID 34277865 (1):
DLEU7
